Text mining of the figure suggests these Homo sapiens genes: TGFBR1, TGFBR2, MTOR

Caption: The TGF-β signaling pathway in cancer drug resistance. After ligation of dimeric TGF-β to the heterotetrametric TGF-β receptor complex of type 1 and type 2 receptors, a conformation change in TGFBR2 leads to kinase activation of TGFBR1. TGFBR1 kinase then activates the canonical receptor-associated SMAD2 and SMAD3 pathways through serine phosphorylation [16,17]. The activated hexameric SMAD2/3/4 complex enters the nucleus to regulate transcriptional programs that lead to EMT, CSC phenotypes, and tumor cell heterogeneity. Various non-canonical pathways may be triggered independent of the serine-threonine kinase activity of TGFBR1 [18,19], and both TGF-β receptors 1 and 2 have intrinsic tyrosine kinase activity, albeit less active than the canonical serine/threonine-specific activity [20,21]. Activation of the PI3K/AKT/mTOR signaling axis, independent of SMADs, promotes cancer cell survival. Red circular arrows indicated the serine threonine TGFBR-SMAD phosphorylation cascade. Thin black arrows indicate downstream consequences. Short black bold arrows indicate upregulation of processes
Paper: Diverse Biological Processes Contribute to Transforming Growth Factor β-Mediated Cancer Drug Resistance. James P. Heiserman, et al. Cells. 2025 Oct;14(19). PMC12523916, F1
Pathway figure: TGFB signaling pathway in cancer drug resistance
